MNXR178393: RXN0-261.c

Reaction: L-leucine + PD00353 = MONOMER0-155
Not balanced or not checked.
Compounds:
- L-leucine (MNXM1106761; chebi:57427), C6H13NO2, charge 0, SMILES CC(C)C[C@H]([NH3+])C(=O)[O-]
- PD00353 (MNXM588830; seedM:cpd29458)
- MONOMER0-155 (MNXM570851; seedM:cpd29355)

The same reaction in each source database:
- ModelSEED rxn28620 (RXN0-261.c): L-Leucine + PD00353 = MONOMER0-155
